Protein: rga8
Species: Schizosaccharomyces pombe
Database: Gene Ontology annotations (PomBase)
Regulator gene: SPAC13A11.01c, putatiRho-type GTPase-activating protein Rga8

Regulated targets (1):
- rho1 (SPAC1F7.04), Rho family GTPase Rho1: target of GTPase activator activity, mutant phenotype, PMID 14506270
